perfluorooctanoic acid
organism not stated, Comparative Toxicogenomics Database, MeSH C023036

Perfluorooctanoic acid results in decreased activity of protein:
- SLCO1C1 (PMID 38761188)
- TEK (PMID 21788198)

Perfluorooctanoic acid affects the expression of:
- PLAUR (PMID 21788198)

Perfluorooctanoic acid affects the activity of protein:
- PPARA (PMID 23978332)

Perfluorooctanoic acid results in increased activity of protein:
- PPARA (PMID 26879310)

Interactions in context:
- WNT3A protein inhibits the reaction [perfluorooctanoic acid results in decreased expression of CDH1 protein] (PMID 23978332)
- WNT3A protein inhibits the reaction [perfluorooctanoic acid results in decreased expression of CTNNB1 protein] (PMID 23978332)
- perfluorooctanoic acid promotes the reaction [Estradiol results in increased expression of ESR1 mRNA] (PMID 23399300)
- perfluorooctanoic acid binds to and results in increased activity of PPARA protein (PMID 12083418, 14706239, 17259670)
- perfluorooctanoic acid inhibits the reaction [SLCO1C1 protein results in increased uptake of Thyroxine] (PMID 38761188)
- perfluorooctanoic acid inhibits the reaction [Triiodothyronine results in increased expression of THRB mRNA] (PMID 23399300)
- WNT3A protein results in decreased susceptibility to perfluorooctanoic acid (PMID 23978332)

Effects on cell and tissue processes:
- [perfluorooctanoic acid co-treated with perfluorooctane sulfonic acid co-treated with perfluorodecanoic acid co-treated with perfluoro-n-nonanoic acid co-treated with perfluorohexanesulfonic acid co-treated with perfluoroundecanoic acid] results in decreased cell death (PMID 26599974)
